Hras (MGI:MGI:96224)
GO-CAM causal activity model. Organism: Mus musculus.

Annotated activities:
- Hras has GTP binding [direct assay: PMID 18604197]
- Hras acts causally upstream of or within endocytosis [direct assay: PMID 12446704]
- Hras acts causally upstream of or within Ras protein signal transduction [author statement supported by traceable reference: PMID 10871846]
- Hras acts causally upstream of or within negative regulation of neuron apoptotic process (occurs in dorsal root ganglion) [direct assay, genetic interaction: PMID 10845775]
- Hras acts causally upstream of or within small GTPase-mediated signal transduction [direct assay: PMID 14712229]
- Hras acts causally upstream of or within oncogene-induced cell senescence [direct assay: PMID 11551927]
- Hras acts causally upstream of or within cellular senescence [direct assay: PMID 15572682]
- Hras acts causally upstream of or within positive regulation of gene expression (input Gata3) [direct assay: PMID 21357543]
- Hras acts causally upstream of or within positive regulation of Ras protein signal transduction [sequence orthology: PMID 19029245]
- Hras acts causally upstream of or within defense response to protozoan [mutant phenotype: PMID 21444916]
- Hras acts causally upstream of or within T-helper 1 type immune response [mutant phenotype: PMID 21444916]
- Hras acts causally upstream of or within positive regulation of cell population proliferation [direct assay, physical interaction: PMID 14712229, PMID 16478791]
- Hras acts causally upstream of or within intrinsic apoptotic signaling pathway (occurs in macrophage) [mutant phenotype: PMID 16954213]
- Hras acts causally upstream of or within positive regulation of type II interferon production [mutant phenotype: PMID 21444916]
- Hras acts causally upstream of or within T cell receptor signaling pathway [mutant phenotype: PMID 21444916]
- Hras acts causally upstream of or within negative regulation of neuron apoptotic process (occurs in trigeminal ganglion) [genetic interaction: PMID 10845775]
- Hras acts causally upstream of or within negative regulation of neuron apoptotic process (occurs in vagus ganglion) [genetic interaction: PMID 10845775]
- Hras acts causally upstream of or within regulation of long-term neuronal synaptic plasticity (occurs in hippocampus CA1) [mutant phenotype: PMID 12427827]
- Hras has protein binding; input Rassf1 [physical interaction: PMID 18596699]
- Hras has protein binding; input Raf1 [physical interaction: PMID 16954213]
- Hras has protein binding; input Rgl3 [physical interaction: PMID 10869344]
- Hras has protein binding; input Rabgef1 [physical interaction: PMID 15235600]
- Hras has protein binding [physical interaction: PMID 18604197]
- Hras has protein binding; input Zhx2 [physical interaction: PMID 8939998]
Other statements:
- Hras (located in plasma membrane) [sequence orthology: PMID 17724343]